Category: Mitochondrion inner membrane
Organism: Homo sapiens
Source: UniProt location, location

Members (340):
ABCB10, ABCB7, ABCB8, ACAD9, ACADVL, ACOT9, AFG3L2, AGK, AIFM1, ALAS1, ALAS2, AMBP, APOO, APOOL, AQP8, ATAD3A, ATAD3B, ATP5F1A, ATP5F1B, ATP5F1C, ATP5F1D, ATP5F1E, ATP5F1EP2, ATP5ME, ATP5MF, ATP5MG, ATP5PB, ATP5PD, ATP5PF, ATP5PO, ATPAF1, ATPAF2, BCS1L, BDH1, BOK, CABS1, CCDC51, CHCHD3, CHCHD6, CHDH, CIBAR1, CKMT1A, CKMT2, COA1, COA3, COA8, COQ10A, COQ10B, COQ2, COQ3
COQ4, COQ5, COQ6, COQ7, COX11, COX15, COX16, COX18, COX20, COX4I1, COX4I2, COX5A, COX5B, COX6A1, COX6A2, COX6B1, COX6B2, COX6C, COX7A1, COX7A2, COX7A2L, COX7A2P2, COX7B, COX7B2, COX7C, COX8A, COX8C, CPT2, CRAT, CRLS1, CYC1, CYP11A1, CYP11B1, CYP11B2, CYP1A1, CYP27A1, CYP2E1, CYP2U1, DELE1, DHFR2, DHODH, DMAC1, DMAC2L, DNAJC15, DNAJC19, DNAJC30, DUSP18, DUSP21, EFHD1, ERAL1
ETFDH, EXOG, FDXR, FECH, FGR, FOXRED1, FPGS, GATM, GHITM, GUF1, HADHA, HADHB, HCCS, HIGD1A, HIGD2A, IFI6, IMMP1L, IMMP2L, IMMT, KCNK16, KCNK9, LDHB, LETM1, LETM2, LETMD1, MCU, MCUB, MCUR1, MGARP, MICOS10, MICOS13, MICU1, MICU2, MICU3, MPC1, MPC1L, MPC2, MPV17, MPV17L2, MRS2, MT-ATP6, MT-CO1, MT-CO2, MT-CO3, MT-CYB, MT-ND1, MT-ND2, MT-ND3, MT-ND4, MT-ND4L
MT-ND5, MT-ND6, MTFP1, MTG1, MTG2, MTHFD2L, MTLN, MTNAP1, MYOC, NDUFA1, NDUFA11, NDUFA12, NDUFA13, NDUFA2, NDUFA3, NDUFA4, NDUFA5, NDUFA6, NDUFA7, NDUFA8, NDUFAF3, NDUFAF5, NDUFAF6, NDUFB1, NDUFB10, NDUFB11, NDUFB2, NDUFB3, NDUFB4, NDUFB5, NDUFB6, NDUFB7, NDUFB8, NDUFB9, NDUFC1, NDUFC2, NDUFC2-KCTD14, NDUFS1, NDUFS2, NDUFS3, NDUFS4, NDUFS5, NDUFS6, NDUFS7, NDUFS8, NDUFV1, NDUFV2, NDUFV3, NNT, NOA1
OCIAD2, OMA1, OXA1L, PAM16, PARL, PDE2A, PET100, PGAM5, PHB1, PHB2, PINK1, PISD, PLSCR3, PMPCA, PPOX, PTPMT1, RAB5IF, RCC1L, RDH13, ROMO1, RPS3, RSAD2, SCO1, SCO2, SDHA, SDHB, SDHC, SDHD, SFXN1, SFXN2, SFXN4, SFXN5, SHMT2, SLC22A14, SLC25A1, SLC25A10, SLC25A11, SLC25A12, SLC25A13, SLC25A14, SLC25A15, SLC25A16, SLC25A18, SLC25A2, SLC25A20, SLC25A21, SLC25A22, SLC25A23, SLC25A24, SLC25A25
SLC25A26, SLC25A27, SLC25A28, SLC25A29, SLC25A3, SLC25A30, SLC25A31, SLC25A32, SLC25A33, SLC25A34, SLC25A35, SLC25A36, SLC25A37, SLC25A38, SLC25A39, SLC25A4, SLC25A40, SLC25A41, SLC25A42, SLC25A43, SLC25A45, SLC25A47, SLC25A48, SLC25A5, SLC25A51, SLC25A52, SLC25A53, SLC25A6, SLC30A2, SLC35A4, SLC41A3, SLC8B1, SMDT1, SMIM20, SPG7, SPHK2, SPNS1, SRC, STMP1, STOML2, SURF1, TAFAZZIN, TAMM41, THEM4, TIMM10, TIMM10B, TIMM13, TIMM17A, TIMM17B, TIMM22
TIMM23, TIMM23B, TIMM29, TIMM44, TIMM50, TIMM8A, TIMM8B, TIMM9, TMEM11, TMEM126A, TMEM160, TMEM177, TMEM186, TMEM223, TMEM242, TMEM65, TMEM70, TRAP1, TTC19, TWNK, TYMS, UCP1, UCP2, UCP3, UQCC1, UQCC2, UQCC3, UQCC4, UQCC5, UQCC6, UQCR10, UQCR11, UQCRB, UQCRC1, UQCRC2, UQCRFS1, UQCRH, UQCRHL, UQCRQ, YME1L1